Med14 (MGI:MGI:1349442)
Organism: Mus musculus
Type: Gene Ontology causal activity model

Annotated activities:
- Med14 acts causally upstream of or within stem cell population maintenance (acts on population of epiblast cell) [mutant phenotype: PMID 20720539]
- Med14 acts causally upstream of or within positive regulation of transcription by RNA polymerase II [sequence orthology: GO_REF:0000008]
- Med14 has transcription coactivator activity [sequence orthology: GO_REF:0000008]
Other statements:
- Med14 (part of mediator complex) [direct assay: PMID 20508642]
- Med14 (part of mediator complex) [sequence orthology: GO_REF:0000008]